BioModels BIOMD0000000086: Bornheimer2004_GTPaseCycle

Organism: cellular organisms
Publication: PMID 15520372
Annotated as: GO:0008277

This model is according to the paper Computational modeling reveals how interplay between components of a GTPase-cycle module regulates signal transduction by Bornheimer et al 2004.The figure 3 is reproduced by Copasi 4.0.19 (development) .It is three-dimensional logarithmic plots show the output of simulations of Z and v at various concentrations of R and GAP.

Compartments: cell (size 1) GO:0005623

Species
- A: symbol species_0; initial 0; InterPro IPR000342. GAP
- G: symbol species_1; initial 1e-08; GO:0005834. inactive G protein
- GA: symbol species_2; initial 0; InterPro IPR000342; GO:0005834
- T: symbol species_3; initial 0.000468; CHEBI:15996; KEGG C00044. GTP
- R: symbol species_4; initial 1e-06; InterPro IPR000337; GO:0043235. Receptor
- G*T: symbol species_5; initial 0; CHEBI:15996; GO:0005834. active G protein
- GD: symbol species_6; initial 0; CHEBI:17552; GO:0005834
- Pi: symbol species_7; initial 0.0044; CHEBI:18367
- D: symbol species_8; initial 0.000149; CHEBI:17552; KEGG C00035. GDP
- RG: symbol species_9; initial 0; GO:0043235; GO:0005834
- RG*T: symbol species_10; initial 0; CHEBI:15996; GO:0043235; GO:0005834
- G*AT: symbol species_11; initial 0; CHEBI:15996; InterPro IPR000342; GO:0005834
- GAD: symbol species_12; initial 0; CHEBI:17552; InterPro IPR000342; GO:0005834
- RGD: symbol species_13; initial 0; CHEBI:17552; GO:0043235; GO:0005834
- RGA: symbol species_14; initial 0; InterPro IPR000342; GO:0043235; GO:0005834
- RG*AT: symbol species_15; initial 0; CHEBI:15996; InterPro IPR000342; GO:0043235; GO:0005834
- RGAD: symbol species_16; initial 0; CHEBI:17552; InterPro IPR000342; GO:0043235; GO:0005834

Reactions
1. G protein binding GAP: G + A <=> GA
   rate = compartment_0 * (k1 * species_1 * species_0 - k2 * species_2)
   with k1 = 8.78e+06, k2 = 8
   GO:0005515
2. G protein binding GTP: G + T <=> G*T
   rate = compartment_0 * (k1 * species_1 * species_3 - k2 * species_5)
   with k1 = 529000, k2 = 8.38e-06
   GO:0005515, GO:0005525
3. G binding Receptor: G + R <=> RG
   rate = compartment_0 * (k1 * species_1 * species_4 - k2 * species_9)
   with k1 = 6.36e+08, k2 = 0.0179
   GO:0001664
4. G*T  hydrolysis: G*T <=> GD + Pi
   rate = compartment_0 * (k1 * species_5 - k2 * species_6 * species_7)
   with k1 = 0.013, k2 = 9.03e-07
   Reactome REACT_348, GO:0003924
5. GD dissociation: GD <=> G + D
   rate = compartment_0 * (k1 * species_6 - k2 * species_1 * species_8)
   with k1 = 0.0001, k2 = 62.3
   GO:0043241
6. RG binding GTP: RG + T <=> RG*T
   rate = compartment_0 * (k1 * species_9 * species_3 - k2 * species_10)
   with k1 = 853000, k2 = 0.00468
   GO:0032403, GO:0005525
7. G*T binding Receptor: G*T + R <=> RG*T
   rate = compartment_0 * (k1 * species_5 * species_4 - k2 * species_10)
   with k1 = 1.32e+08, k2 = 1.28
   GO:0005102, GO:0001664
8. G*T binding GAP: G*T + A <=> G*AT
   rate = compartment_0 * (k1 * species_5 * species_0 - k2 * species_11)
   with k1 = 386000, k2 = 0.0408
   GO:0032403
9. GD binding GAP: GD + A <=> GAD
   rate = compartment_0 * (k1 * species_6 * species_0 - k2 * species_12)
   with k1 = 64100, k2 = 0.95
   GO:0032403
10. GD binding Receptor: GD + R <=> RGD
   rate = compartment_0 * (k1 * species_6 * species_4 - k2 * species_13)
   with k1 = 9.47e+07, k2 = 0.00227
   GO:0005102, GO:0001664
11. RG*T hydrolysis: RG*T <=> RGD + Pi
   rate = compartment_0 * (k1 * species_10 - k2 * species_13 * species_7)
   with k1 = 0.013, k2 = 2.22e-09
   Reactome REACT_348, GO:0003924
12. RGD dissociation: RGD <=> RG + D
   rate = compartment_0 * (k1 * species_13 - k2 * species_9 * species_8)
   with k1 = 2, k2 = 1.47e+06
   GO:0043241
13. GA binding GTP: GA + T <=> G*AT
   rate = compartment_0 * (k1 * species_2 * species_3 - k2 * species_11)
   with k1 = 44700, k2 = 8.32e-08
   GO:0005525, GO:0005515
14. G*AT hydrolysis: G*AT <=> GAD + Pi
   rate = compartment_0 * (k1 * species_11 - k2 * species_12 * species_7)
   with k1 = 25, k2 = 0.244
   Reactome REACT_348, GO:0003924
15. GAD dissociation: GAD <=> GA + D
   rate = compartment_0 * (k1 * species_12 - k2 * species_2 * species_8)
   with k1 = 0.0001, k2 = 3.83
   GO:0043241
16. RG binding  GAP: RG + A <=> RGA
   rate = compartment_0 * (k1 * species_9 * species_0 - k2 * species_14)
   with k1 = 74300, k2 = 0.00572
   GO:0032403
17. GA binding Receptor: GA + R <=> RGA
   rate = compartment_0 * (k1 * species_2 * species_4 - k2 * species_14)
   with k1 = 2.28e+07, k2 = 5.43e-05
   GO:0005102, GO:0001664
18. RGA binding  GTP: RGA + T <=> RG*AT
   rate = compartment_0 * (k1 * species_14 * species_3 - k2 * species_15)
   with k1 = 1.62e+06, k2 = 0.00875
   GO:0032403, GO:0005525
19. G*AT binding Receptor: G*AT + R <=> RG*AT
   rate = compartment_0 * (k1 * species_11 * species_4 - k2 * species_15)
   with k1 = 6.2e+06, k2 = 0.0433
   GO:0001664, GO:0005102
20. RG*T binding GAP: RG*T + A <=> RG*AT
   rate = compartment_0 * (k1 * species_10 * species_0 - k2 * species_15)
   with k1 = 6.3e+06, k2 = 0.478
   GO:0032403
21. RG*AT hydrolysis: RG*AT <=> RGAD + Pi
   rate = compartment_0 * (k1 * species_15 - k2 * species_16 * species_7)
   with k1 = 25, k2 = 0.00297
   GO:0003924, Reactome REACT_348
22. RGD binding GAP: RGD + A <=> RGAD
   rate = compartment_0 * (k1 * species_13 * species_0 - k2 * species_16)
   with k1 = 13000, k2 = 0.685
   GO:0032403
23. GAD binding Receptor: GAD + R <=> RGAD
   rate = compartment_0 * (k1 * species_12 * species_4 - k2 * species_16)
   with k1 = 4.94e+07, k2 = 0.00421
   GO:0001664, GO:0005102
24. RGAD dissociation: RGAD <=> RGA + D
   rate = compartment_0 * (k1 * species_16 - k2 * species_14 * species_8)
   with k1 = 2.75, k2 = 2940
   GO:0043241

Rules and equations
- parameter_0 = (species_5 + species_10 + species_15 + species_11) / 1e-08
- parameter_1 = (25 * species_15 + 25 * species_11 + 0.013 * species_10 + 0.013 * species_5) / 1e-08